Curated chemical-gene interactions, Comparative Toxicogenomics Database
Organism: Homo sapiens

Interactions in context:
- the compound binds to and results in increased activity of FFAR1 protein (PMID 21854074)
- FFAR1 protein results in increased susceptibility to the compound (PMID 21854074)

Compound: 3-(4-((2,6-dichloropyridin-4-yl)ethynyl)phenyl)propanoic acid (MeSH C568510)
